D-aspartate oxidase (gene DDO, UniProt Q99489, HMDBP00147, locus 6q21); also called DASOX, DDO

Organism: Homo sapiens
EC: 1.4.3.1
Location: Cytoplasm; Peroxisome
General function: Involved in D-amino-acid oxidase activity
Specific function: Selectively catalyzes the oxidative deamination of D-aspartate and its N-methylated derivative, N-methyl D-aspartate.
Domains: DAO (PF01266)

Reactions:
reaction R00359 (experimental data)

Associated metabolites:
FAD; Oxalacetic acid; D-Aspartic acid; Ammonia; Oxygen; Water; Hydrogen peroxide

Pathways:
Alanine, aspartate and glutamate metabolism (map00250); Aspartate Metabolism (SMP00067); Canavan Disease (SMP00175); Hypoacetylaspartia (SMP00192); Peroxisome (map04146)

Gene Ontology:
Biological process: aspartate catabolic process; hormone metabolic process; grooming behavior; aspartate metabolic process; D-amino acid catabolic process; insemination
Cellular component: peroxisome
Function: catalytic activity; oxidoreductase activity; d-amino-acid oxidase activity; oxidoreductase activity, acting on the ch-nh2 group of donors, oxygen as acceptor; oxidoreductase activity, acting on the ch-nh2 group of donors; binding
Molecular function: cofactor binding; D-amino-acid oxidase activity; D-aspartate oxidase activity
Process: cellular metabolism; generation of precursor metabolites and energy; metabolic process; physiological process; metabolism; oxidation reduction; electron transport

References:
PMID 14574404, PMID 14702039, PMID 15489334, PMID 16959974, PMID 9163533